2-methylhexadecanoate + ATP + CoA = 2-methylhexadecanoyl-CoA + AMP + diphosphate
Rhea reaction RHEA:44192

Left side:
- 2-methylhexadecanoate: CHEBI:84175; formula C17H33O2, charge -1; SMILES CCCCCCCCCCCCCCC(C)C(=O)[O-]
- ATP [ATP(4−)]: CHEBI:30616; formula C10H12N5O13P3, charge -4; SMILES Nc1ncnc2c1ncn2[C@@H]1O[C@H](COP(=O)([O-])OP(=O)([O-])OP(=O)([O-])[O-])[C@@H](O)[C@H]1O
- CoA [coenzyme A(4−)]: CHEBI:57287; formula C21H32N7O16P3S, charge -4; SMILES CC(C)(COP(=O)([O-])OP(=O)([O-])OC[C@H]1O[C@@H](n2cnc3c(N)ncnc32)[C@H](O)[C@@H]1OP(=O)([O-])[O-])[C@@H](O)C(=O)NCCC(=O)NCCS
Right side:
- 2-methylhexadecanoyl-CoA [2-methylhexadecanoyl-CoA(4−)]: CHEBI:84182; formula C38H64N7O17P3S, charge -4; SMILES CCCCCCCCCCCCCCC(C)C(=O)SCCNC(=O)CCNC(=O)[C@H](O)C(C)(C)COP(=O)([O-])OP(=O)([O-])OC[C@H]1O[C@@H](n2cnc3c(N)ncnc32)[C@H](O)[C@@H]1OP(=O)([O-])[O-]
- AMP [adenosine 5'-monophosphate(2−)]: CHEBI:456215; formula C10H12N5O7P, charge -2; SMILES Nc1ncnc2c1ncn2[C@@H]1O[C@H](COP(=O)([O-])[O-])[C@@H](O)[C@H]1O
- diphosphate [diphosphate(3−)]: CHEBI:33019; formula HO7P2, charge -3; SMILES O=P([O-])([O-])OP(=O)([O-])O
Reaction SMILES (left to right): CCCCCCCCCCCCCCC(C)C(=O)[O-].NC1=NC=NC2=C1N=CN2[C@@H]1O[C@H](COP(=O)([O-])OP(=O)([O-])OP(=O)([O-])[O-])[C@@H](O)[C@H]1O.CC(C)(COP(=O)([O-])OP(=O)([O-])OC[C@H]1O[C@@H](N2C=NC3=C2N=CN=C3N)[C@H](O)[C@@H]1OP(=O)([O-])[O-])[C@@H](O)C(=O)NCCC(=O)NCCS>>CCCCCCCCCCCCCCC(C)C(=O)SCCNC(=O)CCNC(=O)[C@H](O)C(C)(C)COP(=O)([O-])OP(=O)([O-])OC[C@H]1O[C@@H](N2C=NC3=C2N=CN=C3N)[C@H](O)[C@@H]1OP(=O)([O-])[O-].NC1=NC=NC2=C1N=CN2[C@@H]1O[C@H](COP(=O)([O-])[O-])[C@@H](O)[C@H]1O.O=P([O-])([O-])OP(=O)([O-])O
Status: approved, chemically balanced.
Gene Ontology function: GO:0004467 long-chain fatty acid-CoA ligase activity
Specific form of: a long-chain fatty acid + ATP + CoA = a long-chain fatty acyl-CoA + AMP + diphosphate (RHEA:15421)

Enzymes curated in Swiss-Prot (2 proteins, 1 organisms):
- Mycobacterium tuberculosis (strain ATCC 25618 / H37Rv): fadD6, Medium/long-chain-fatty-acid--CoA ligase FadD6 (O05307; physiological direction left-to-right; experimental; PMID:15984864); fadD19, Medium/long-chain-fatty-acid--CoA/3-oxocholest-4-en-26-oate--CoA ligase (P9WQ51; physiological direction left-to-right; experimental; PMID:15984864)

Literature: PMID:15984864
